RAP1GAP: pathway-derived functional interactions
Reactome functional interaction network. Organism: Homo sapiens.

RAP1GAP acts on [catalysis] RAP1A, RAP1B.
RAP1GAP is acted on by [catalysis] GNG10, GNG12, GNG13, GNG2, GNG3, GNG4, GNG5, GNG7, GNG8, GNGT1, GNGT2.
RAP1GAP is acted on by [expression control] REST.
RAP1GAP is functionally linked, without direction, to [same complex, shared input] ARTN, GDNF, GFRA1, GFRA2, GFRA3, GFRA4, NRTN, PSPN, RET.
RAP1GAP is inhibited by (-) [inhibition] RAP1GAP2, YWHAB, YWHAZ.